titanium dioxide (part 13 of 13)
Mus musculus, Comparative Toxicogenomics Database, MeSH C009495

- titanium dioxide analog results in increased vacuole organization, in Pulmonary Alveoli, Macrophages, Cell Line (PMID 25111187)
